Organism: Homo sapiens

Regulation collected from pathway and interaction resources:
1. BIRC6+RPS27A complex activates [this gene product] [SIGNOR; PMID 34199813]
2. BIRC6+UBA52 complex activates [this gene product] [SIGNOR; PMID 34199813]
3. BIRC6+UBB complex activates [this gene product] [SIGNOR; PMID 34199813]
4. BIRC6+UBC complex activates [this gene product] [SIGNOR; PMID 34199813]
5. RPS27A+UBE2A complex activates [this gene product] [SIGNOR; PMID 34199813]
6. RPS27A+UBE2B complex activates [this gene product] [SIGNOR; PMID 34199813]
7. RPS27A+UBE2C complex activates [this gene product] [SIGNOR; PMID 34199813]
8. RPS27A+UBE2D1 complex activates [this gene product] [SIGNOR; PMID 34199813]
9. RPS27A+UBE2D2 complex activates [this gene product] [SIGNOR; PMID 34199813]
10. RPS27A+UBE2D3 complex activates [this gene product] [SIGNOR; PMID 34199813]
11. RPS27A+UBE2D4 complex activates [this gene product] [SIGNOR; PMID 34199813]
12. RPS27A+UBE2E1 complex activates [this gene product] [SIGNOR; PMID 34199813]
13. RPS27A+UBE2E2 complex activates [this gene product] [SIGNOR; PMID 34199813]
14. RPS27A+UBE2E3 complex activates [this gene product] [SIGNOR; PMID 34199813]
15. RPS27A+UBE2G1 complex activates [this gene product] [SIGNOR; PMID 34199813]
16. RPS27A+UBE2G2 complex activates [this gene product] [SIGNOR; PMID 34199813]
17. RPS27A+UBE2H complex activates [this gene product] [SIGNOR; PMID 34199813]
18. RPS27A+UBE2I complex activates [this gene product] [SIGNOR; PMID 34199813]
19. RPS27A+UBE2J1 complex activates [this gene product] [SIGNOR; PMID 34199813]
20. RPS27A+UBE2J2 complex activates [this gene product] [SIGNOR; PMID 34199813]
21. RPS27A+UBE2K complex activates [this gene product] [SIGNOR; PMID 34199813]
22. RPS27A+UBE2L3 complex activates [this gene product] [SIGNOR; PMID 34199813]
23. RPS27A+UBE2L5 complex activates [this gene product] [SIGNOR; PMID 34199813]
24. RPS27A+UBE2L6 complex activates [this gene product] [SIGNOR; PMID 34199813]
25. RPS27A+UBE2M complex activates [this gene product] [SIGNOR; PMID 34199813]
26. RPS27A+UBE2N complex activates [this gene product] [SIGNOR; PMID 34199813]
27. RPS27A+UBE2NL complex activates [this gene product] [SIGNOR; PMID 34199813]
28. RPS27A+UBE2Q1 complex activates [this gene product] [SIGNOR; PMID 34199813]
29. RPS27A+UBE2Q2 complex activates [this gene product] [SIGNOR; PMID 34199813]
30. RPS27A+UBE2R2 complex activates [this gene product] [SIGNOR; PMID 34199813]
31. RPS27A+UBE2S complex activates [this gene product] [SIGNOR; PMID 34199813]
32. RPS27A+UBE2T complex activates [this gene product] [SIGNOR; PMID 34199813]
33. RPS27A+UBE2U complex activates [this gene product] [SIGNOR; PMID 34199813]
34. RPS27A+UBE2V1 complex activates [this gene product] [SIGNOR; PMID 34199813]
35. RPS27A+UBE2V2 complex activates [this gene product] [SIGNOR; PMID 34199813]
36. RPS27A+UBE2W complex activates [this gene product] [SIGNOR; PMID 34199813]
37. RPS27A+UBE2Z complex activates [this gene product] [SIGNOR; PMID 34199813]
38. UBA52+UBE2A complex activates [this gene product] [SIGNOR; PMID 34199813]
39. UBA52+UBE2B complex activates [this gene product] [SIGNOR; PMID 34199813]
40. UBA52+UBE2C complex activates [this gene product] [SIGNOR; PMID 34199813]
41. UBA52+UBE2D1 complex activates [this gene product] [SIGNOR; PMID 34199813]
42. UBA52+UBE2D2 complex activates [this gene product] [SIGNOR; PMID 34199813]
43. UBA52+UBE2D3 complex activates [this gene product] [SIGNOR; PMID 34199813]
44. UBA52+UBE2D4 complex activates [this gene product] [SIGNOR; PMID 34199813]
45. UBA52+UBE2E1 complex activates [this gene product] [SIGNOR; PMID 34199813]
46. UBA52+UBE2E2 complex activates [this gene product] [SIGNOR; PMID 34199813]
47. UBA52+UBE2E3 complex activates [this gene product] [SIGNOR; PMID 34199813]
48. UBA52+UBE2G1 complex activates [this gene product] [SIGNOR; PMID 34199813]
49. UBA52+UBE2G2 complex activates [this gene product] [SIGNOR; PMID 34199813]
50. UBA52+UBE2H complex activates [this gene product] [SIGNOR; PMID 34199813]
51. UBA52+UBE2I complex activates [this gene product] [SIGNOR; PMID 34199813]
52. UBA52+UBE2J1 complex activates [this gene product] [SIGNOR; PMID 34199813]
53. UBA52+UBE2J2 complex activates [this gene product] [SIGNOR; PMID 34199813]
54. UBA52+UBE2K complex activates [this gene product] [SIGNOR; PMID 34199813]
55. UBA52+UBE2L3 complex activates [this gene product] [SIGNOR; PMID 34199813]
56. UBA52+UBE2L5 complex activates [this gene product] [SIGNOR; PMID 34199813]
57. UBA52+UBE2L6 complex activates [this gene product] [SIGNOR; PMID 34199813]
58. UBA52+UBE2M complex activates [this gene product] [SIGNOR; PMID 34199813]
59. UBA52+UBE2N complex activates [this gene product] [SIGNOR; PMID 34199813]
60. UBA52+UBE2NL complex activates [this gene product] [SIGNOR; PMID 34199813]
61. UBA52+UBE2Q1 complex activates [this gene product] [SIGNOR; PMID 34199813]
62. UBA52+UBE2Q2 complex activates [this gene product] [SIGNOR; PMID 34199813]
63. UBA52+UBE2R2 complex activates [this gene product] [SIGNOR; PMID 34199813]
64. UBA52+UBE2S complex activates [this gene product] [SIGNOR; PMID 34199813]
65. UBA52+UBE2T complex activates [this gene product] [SIGNOR; PMID 34199813]
66. UBA52+UBE2U complex activates [this gene product] [SIGNOR; PMID 34199813]
67. UBA52+UBE2V1 complex activates [this gene product] [SIGNOR; PMID 34199813]
68. UBA52+UBE2V2 complex activates [this gene product] [SIGNOR; PMID 34199813]
69. UBA52+UBE2W complex activates [this gene product] [SIGNOR; PMID 34199813]
70. UBA52+UBE2Z complex activates [this gene product] [SIGNOR; PMID 34199813]
71. UBB+UBE2A complex activates [this gene product] [SIGNOR; PMID 34199813]
72. UBB+UBE2B complex activates [this gene product] [SIGNOR; PMID 34199813]
73. UBB+UBE2C complex activates [this gene product] [SIGNOR; PMID 34199813]
74. UBB+UBE2D1 complex activates [this gene product] [SIGNOR; PMID 34199813]
75. UBB+UBE2D2 complex activates [this gene product] [SIGNOR; PMID 34199813]
76. UBB+UBE2D3 complex activates [this gene product] [SIGNOR; PMID 34199813]
77. UBB+UBE2D4 complex activates [this gene product] [SIGNOR; PMID 34199813]
78. UBB+UBE2E1 complex activates [this gene product] [SIGNOR; PMID 34199813]
79. UBB+UBE2E2 complex activates [this gene product] [SIGNOR; PMID 34199813]
80. UBB+UBE2E3 complex activates [this gene product] [SIGNOR; PMID 34199813]
81. UBB+UBE2G1 complex activates [this gene product] [SIGNOR; PMID 34199813]
82. UBB+UBE2G2 complex activates [this gene product] [SIGNOR; PMID 34199813]
83. UBB+UBE2H complex activates [this gene product] [SIGNOR; PMID 34199813]
84. UBB+UBE2I complex activates [this gene product] [SIGNOR; PMID 34199813]
85. UBB+UBE2J1 complex activates [this gene product] [SIGNOR; PMID 34199813]
86. UBB+UBE2J2 complex activates [this gene product] [SIGNOR; PMID 34199813]
87. UBB+UBE2K complex activates [this gene product] [SIGNOR; PMID 34199813]
88. UBB+UBE2L3 complex activates [this gene product] [SIGNOR; PMID 34199813]
89. UBB+UBE2L5 complex activates [this gene product] [SIGNOR; PMID 34199813]
90. UBB+UBE2L6 complex activates [this gene product] [SIGNOR; PMID 34199813]
91. UBB+UBE2M complex activates [this gene product] [SIGNOR; PMID 34199813]
92. UBB+UBE2N complex activates [this gene product] [SIGNOR; PMID 34199813]
93. UBB+UBE2NL complex activates [this gene product] [SIGNOR; PMID 34199813]
94. UBB+UBE2Q1 complex activates [this gene product] [SIGNOR; PMID 34199813]
95. UBB+UBE2Q2 complex activates [this gene product] [SIGNOR; PMID 34199813]
96. UBB+UBE2R2 complex activates [this gene product] [SIGNOR; PMID 34199813]
97. UBB+UBE2S complex activates [this gene product] [SIGNOR; PMID 34199813]
98. UBB+UBE2T complex activates [this gene product] [SIGNOR; PMID 34199813]
99. UBB+UBE2U complex activates [this gene product] [SIGNOR; PMID 34199813]
100. UBB+UBE2V1 complex activates [this gene product] [SIGNOR; PMID 34199813]
101. UBB+UBE2V2 complex activates [this gene product] [SIGNOR; PMID 34199813]
102. UBB+UBE2W complex activates [this gene product] [SIGNOR; PMID 34199813]
103. UBB+UBE2Z complex activates [this gene product] [SIGNOR; PMID 34199813]
104. UBC+UBE2A complex activates [this gene product] [SIGNOR; PMID 34199813]
105. UBC+UBE2B complex activates [this gene product] [SIGNOR; PMID 34199813]
106. UBC+UBE2C complex activates [this gene product] [SIGNOR; PMID 34199813]
107. UBC+UBE2D1 complex activates [this gene product] [SIGNOR; PMID 34199813]
108. UBC+UBE2D2 complex activates [this gene product] [SIGNOR; PMID 34199813]
109. UBC+UBE2D3 complex activates [this gene product] [SIGNOR; PMID 34199813]
110. UBC+UBE2D4 complex activates [this gene product] [SIGNOR; PMID 34199813]
111. UBC+UBE2E1 complex activates [this gene product] [SIGNOR; PMID 34199813]
112. UBC+UBE2E2 complex activates [this gene product] [SIGNOR; PMID 34199813]
113. UBC+UBE2E3 complex activates [this gene product] [SIGNOR; PMID 34199813]
114. UBC+UBE2G1 complex activates [this gene product] [SIGNOR; PMID 34199813]
115. UBC+UBE2G2 complex activates [this gene product] [SIGNOR; PMID 34199813]
116. UBC+UBE2H complex activates [this gene product] [SIGNOR; PMID 34199813]
117. UBC+UBE2I complex activates [this gene product] [SIGNOR; PMID 34199813]
118. UBC+UBE2J1 complex activates [this gene product] [SIGNOR; PMID 34199813]
119. UBC+UBE2J2 complex activates [this gene product] [SIGNOR; PMID 34199813]
120. UBC+UBE2K complex activates [this gene product] [SIGNOR; PMID 34199813]
121. UBC+UBE2L3 complex activates [this gene product] [SIGNOR; PMID 34199813]
122. UBC+UBE2L5 complex activates [this gene product] [SIGNOR; PMID 34199813]
123. UBC+UBE2L6 complex activates [this gene product] [SIGNOR; PMID 34199813]
124. UBC+UBE2M complex activates [this gene product] [SIGNOR; PMID 34199813]
125. UBC+UBE2N complex activates [this gene product] [SIGNOR; PMID 34199813]
126. UBC+UBE2NL complex activates [this gene product] [SIGNOR; PMID 34199813]
127. UBC+UBE2Q1 complex activates [this gene product] [SIGNOR; PMID 34199813]
128. UBC+UBE2Q2 complex activates [this gene product] [SIGNOR; PMID 34199813]
129. UBC+UBE2R2 complex activates [this gene product] [SIGNOR; PMID 34199813]
130. UBC+UBE2S complex activates [this gene product] [SIGNOR; PMID 34199813]
131. UBC+UBE2T complex activates [this gene product] [SIGNOR; PMID 34199813]
132. UBC+UBE2U complex activates [this gene product] [SIGNOR; PMID 34199813]
133. UBC+UBE2V1 complex activates [this gene product] [SIGNOR; PMID 34199813]
134. UBC+UBE2V2 complex activates [this gene product] [SIGNOR; PMID 34199813]
135. UBC+UBE2W complex activates [this gene product] [SIGNOR; PMID 34199813]
136. UBC+UBE2Z complex activates [this gene product] [SIGNOR; PMID 34199813]

Intercellular roles and location: intracellular

Target: TRIM64C
Identifier: A6NLI5
Protein name: Tripartite motif-containing protein 64C